Organism: Homo sapiens
Source: CollecTRI2
Regulator class: transcription cofactor
Content: signed links from curated resources and from text mining of abstracts (ExTRI2); counts in brackets are statements of an increase or a decrease

Activated targets (1):
- JUN (Jun proto-oncogene, AP-1 transcription factor subunit): GOA; PMID 23077300

Repressed targets (2):
- CTNNB1 (catenin beta 1): ExTRI2; PMID 32953821
- LRRK2 (leucine rich repeat kinase 2): ExTRI2; PMID 35266954

Targets with no sign in the literature, given a positive sign by the database's default rules (1):
- SPAG5 (sperm associated antigen 5): ExTRI2; PMID 26748699

Regulator: MID2 (midline 2)
